Relations of Homo sapiens KHDRBS2 in Comparative Toxicogenomics Database, through Pathway Commons
This database curates links between chemicals and genes. Its gene-to-gene pairs are inferred by rule, often only because both genes are linked to the same chemical, so the cited papers may not show a direct effect.

KHDRBS2 has its state changed by ADIPOQ [PMID 19081562, 27156127]; AKR1C3 [PMID 19010312, 20036328, 27156127]; BMP15 [PMID 22366471, 27156127]; BMP2 [PMID 23313114, 27156127]; CGA [PMID 19501113, 20378682, 22451503, 27156127]; CGB3 [PMID 8263139, 18191855, 19368227, 20130263, 22429990, 22461451 and 2 more]; CGB5 [PMID 8263139, 18191855, 19368227, 20130263, 22429990, 22461451 and 2 more]; CGB8 [PMID 8263139, 18191855, 19368227, 20130263, 22429990, 22461451 and 2 more]; COMT [PMID 15288375, 27156127]; CYP19A1 [PMID 9435150, 16024248, 16030167, 16054388, 16569475, 21259292 and 4 more]; CYP1A1 [PMID 27156127, 31374317]; CYP1A2 [PMID 12814970, 27156127]; CYP1B1 [PMID 15479032, 27156127]; CYP2C19 [PMID 9714305, 27156127]; ESR1 [PMID 16061840, 27156127]; ESRRA [PMID 20351196, 27156127]; FGF8 [PMID 27156127]; FGF9 [PMID 22798350, 27156127]; FSHB [PMID 8263139, 17028438, 18535249, 19081562, 19501113, 22067323 and 12 more]; GDF9 [PMID 22366471, 27156127]; HSD17B1 [PMID 16054388, 18855374, 27156127]; HSD17B12 [PMID 16166196, 17280614, 17641292, 27156127]; HSD17B2 [PMID 16054388, 27156127]; HSD17B4 [PMID 16054388, 27156127]; HSD17B7 [PMID 16054388, 27156127].
KHDRBS2 has its state changed by IGF1 [PMID 17656051, 19081562, 21239528, 21315524, 22798350, 23152920 and 2 more]; IGF2 [PMID 24055520, 27156127]; LHB [PMID 8263139, 19394185, 23433069, 27156127]; NAMPT [PMID 23315983, 27156127]; PRL [PMID 2943108, 12650681, 27156127]; SLC22A6 [PMID 21244849, 27156127]; SULT1E1 [PMID 27156127]; TGFB1 [PMID 18635743, 27156127]; TNF [PMID 16030167, 27156127].
KHDRBS2 is affected by 17beta-estradiol [PMID 27156127]; Aflatoxin B2 alpha [PMID 30157460]; aflatoxin B1 [PMID 27153756]; benzo[a]pyrene [PMID 27901495]; bis(2-ethylhexyl) phthalate [PMID 31163220]; bisphenol A [PMID 28505145, 31601247]; fonofos [PMID 22847954]; genistein [PMID 27156127]; paracetamol [PMID 26690555, 33387578]; parathion [PMID 22847954]; rotenone [PMID 29955902]; terbufos [PMID 22847954]; valproic acid [PMID 23179753, 29154799].
KHDRBS2 is in a complex with ESR1.